ERCC8 (excision repair cross-complementing rodent repair deficiency, complementation group 8)
Signalling relations curated in SPIKE. Organism: Homo sapiens.

Member of: CSA (complex); CSA-DDB1-CUL4A  (complex)
Upstream: DNA helix distortion activates (+) ERCC8 by physical interaction [Auclair 2009, PMID 19440044]
Upstream: Transcription arrest activates (+) ERCC8 [Auclair 2009, PMID 19440044]
Downstream: ERCC8 activates (+) HMGN1 by physical interaction [Fousteri 2006, PMID 16916636]
Downstream: ERCC8 activates (+) TCEA2 by physical interaction [Fousteri 2006, PMID 16916636]
Downstream: ERCC8 activates (+) XAB2 by physical interaction [Nakatsu 2000, PMID 10944529]
Downstream: ERCC8 activates (+) XPA by physical interaction [Selby 1997, PMID 8999876]
Interacts with: GTF2H2 (IP) [PMID 7664335]; TFIIH (IP) [PMID 7664335]; ERCC6 (IP) [PMID 7664335]; XAB2 (Y2H) [PMID 10944529, 17145710]; UQCRQ (IP) [PMID 16169070]; CBR1 (IP) [PMID 16169070]